hsa-miR-6827-3p
Homo sapiens, miRTarBase

Content: experimentally tested microRNA to target interactions; genes are those of the organism named

Weak evidence from HITS-CLIP, PMID 19536157 (5):
- FKRP (fukutin related protein)
- GARIN1A (golgi associated RAB2 interactor 1A)
- EXOSC6 (exosome component 6)
- NSG1 (neuronal vesicle trafficking associated 1)
- RHOH (ras homolog family member H)

Weak evidence from HITS-CLIP, PMID 23313552 (32):
PM20D2, SAMD15, ZC3HAV1L, TBXA2R, ANAPC16, SCIMP, GLP2R, RNF24, GNS, MRO, NT5DC3, UBE2V2, LRTOMT, TRIM45, PTPRF, TOR1AIP2, MYPN, FAM241A, KCNJ15, BCAS4, ZNF845, DCTN3, PURB, TAL1, SPRING1,
TVP23C, FOSL2, IFNLR1, KLHL27, STOM, GPR157, NUP205

Weak evidence from HITS-CLIP, PMID 23706177 (1):
CPM

Weak evidence from HITS-CLIP, PMID 23824327 (22):
- ABCF3 (ATP binding cassette subfamily F member 3)
- ABHD2 (abhydrolase domain containing 2, acylglycerol lipase)
- ADCYAP1R1 (ADCYAP receptor type I)
- AFG2A (AAA ATPase AFG2A)
- ATP5F1A (ATP synthase F1 subunit alpha)
- CDK9 (cyclin dependent kinase 9)
- CENPBD1P (CENPB DNA-binding domain containing 1, pseudogene)
- GATC (glutamyl-tRNA amidotransferase subunit C)
- GBP4 (guanylate binding protein 4)
- ISG20L2 (interferon stimulated exonuclease gene 20 like 2)
- L2HGDH (L-2-hydroxyglutarate dehydrogenase)
- LRRC27 (leucine rich repeat containing 27)
- LRRD1 (leucine rich repeats and death domain containing 1)
- LYRM7 (LYR motif containing 7)
- NUP42 (nucleoporin 42)
- PAK4 (p21 (RAC1) activated kinase 4)
- PLPP3 (phospholipid phosphatase 3)
- POFUT2 (protein O-fucosyltransferase 2)
- TLN1 (talin 1)
- TNFRSF13C (TNF receptor superfamily member 13C)
- TRIM72 (tripartite motif containing 72)
- ZBTB8B (zinc finger and BTB domain containing 8B)

Weak evidence from HITS-CLIP, PMID 24906430 (1):
- TANGO2 (transport and golgi organization 2 homolog)

Weak evidence from HITS-CLIP, PMID 27418678 (1):
- RASSF9 (Ras association domain family member 9)

Weak evidence from PAR-CLIP, PMID 21572407 (11):
TSLIG1 CSE1L SYNJ2BP SH3RF2 FYCO1 QTRT2 PLEKHB2 PEX26 RPL32 CEP104 C18orf32

Weak evidence from PAR-CLIP, PMID 22012620 (2):
H3C6 ZNF878

Weak evidence from PAR-CLIP, PMID 22100165 (1):
CCND2

Weak evidence from PAR-CLIP, PMID 23446348 (1):
- CNTN4 (contactin 4)

Weak evidence from PAR-CLIP, PMID 23592263 (1):
AGBL5

Weak evidence from PAR-CLIP, PMID 26701625 (4):
AGTRAP FOXK1 MON2 PSMG4

Weak evidence from PAR-CLIP, PMID 27292025 (38):
- ZNF442 (zinc finger protein 442)
- GRK4 (G protein-coupled receptor kinase 4)
- LUZP2 (leucine zipper protein 2)
- CC2D1B (coiled-coil and C2 domain containing 1B)
- HACD2 (3-hydroxyacyl-CoA dehydratase 2)
- NCKIPSD (NCK interacting protein with SH3 domain)
- CGNL1 (cingulin like 1)
- PARVB (parvin beta)
- ZNF699 (zinc finger protein 699)
- PGAP1 (post-GPI attachment to proteins inositol deacylase 1)
- CNNM3 (cyclin and CBS domain divalent metal cation transport mediator 3)
- MED29 (mediator complex subunit 29)
- SLC27A1 (solute carrier family 27 member 1)
- DSC3 (desmocollin 3)
- IER5 (immediate early response 5)
- GNL3L (G protein nucleolar 3 like)
- SPC24 (SPC24 component of NDC80 kinetochore complex)
- NLRC3 (NLR family CARD domain containing 3)
- AIG1 (androgen induced 1)
- PON1 (paraoxonase 1)
- PPFIBP1 (PPFIB scaffold protein 1)
- FUS (FUS DNA/RNA binding protein)
- RAB5B (RAB5B, member RAS oncogene family)
- PTGIS (prostaglandin I2 synthase)
- FBXL3 (F-box and leucine rich repeat protein 3)
- FAM117B (family with sequence similarity 117 member B)
- HSD17B12 (hydroxysteroid 17-beta dehydrogenase 12)
- ZKSCAN7 (zinc finger with KRAB and SCAN domains 7)
- OCIAD2 (OCIA domain containing 2)
- SFXN1 (sideroflexin 1)
- RAP1A (RAP1A, member of RAS oncogene family)
- SP140L (SP140 like nuclear body protein)
- PDK3 (pyruvate dehydrogenase kinase 3)
- ARL5C (ARF like GTPase 5C)
- GRWD1 (glutamate rich WD repeat containing 1)
- NUDCD2 (NudC domain containing 2)
- WT1 (WT1 transcription factor)
- PCCB (propionyl-CoA carboxylase subunit beta)
